serine C-palmitoyltransferase complex
Organism: Saccharomyces cerevisiae S288C
Source: CYC2008 curated catalogue

Subunits:
LCB1
LCB2

Method: Biochemical Activity
References: PMID 8058731